Hydrocarbons, Chlorinated
Homo sapiens, Comparative Toxicogenomics Database, MeSH D006843

Hydrocarbons, Chlorinated results in decreased expression of protein:
- CCND1, CCND3, CCNE1, RB1 (PMID 14757120)

Hydrocarbons, Chlorinated analog results in increased expression of protein:
- CCND1, CTNNB1, MYC (PMID 24355586)

Hydrocarbons, Chlorinated results in increased secretion of protein:
- ALB (PMID 15895243)
- IGF1 (PMID 31923581)

Hydrocarbons, Chlorinated results in decreased expression of mRNA:
- CCND1, CCNE1 (PMID 14757120)

Hydrocarbons, Chlorinated results in decreased activity of protein:
- MAPK1, MAPK3 (PMID 14757120)

Hydrocarbons, Chlorinated results in increased phosphorylation of protein:
- AKT1 (PMID 14757120)

Hydrocarbons, Chlorinated results in increased expression of mRNA:
- CCNG2 (PMID 14757120)

Hydrocarbons, Chlorinated analog results in decreased activity of protein:
- GCLC (PMID 24355586)

Hydrocarbons, Chlorinated results in decreased methylation of promoter:
- MGMT (PMID 25585924)

Hydrocarbons, Chlorinated results in decreased phosphorylation of protein:
- RB1 (PMID 14757120)

Interactions in context:
- ABCB1 gene polymorphism affects the metabolism of Hydrocarbons, Chlorinated (PMID 20558393)
- ABCB1 gene SNP affects the susceptibility to Hydrocarbons, Chlorinated (PMID 26457621)
- [Hydrocarbons, Fluorinated co-treated with Hydrocarbons, Brominated co-treated with Hydrocarbons, Chlorinated] results in decreased expression of AHR mRNA (PMID 33333158)
- [Polychlorinated Dibenzodioxins co-treated with Polychlorinated Biphenyls co-treated with Hydrocarbons, Chlorinated co-treated with Dibenzofurans, Polychlorinated] results in increased expression of AHR mRNA (PMID 16650473)
- [Polycyclic Aromatic Hydrocarbons co-treated with Polychlorinated Biphenyls co-treated with Hydrocarbons, Chlorinated co-treated with Dibenzofurans, Polychlorinated] results in increased expression of AHR mRNA (PMID 16650473)
- Wortmannin inhibits the reaction [Hydrocarbons, Chlorinated results in increased phosphorylation of AKT1 protein] (PMID 14757120)
- [DDT analog co-treated with Hexachlorocyclohexane analog co-treated with Chlorobenzenes co-treated with Mirex co-treated with Polychlorinated Biphenyls co-treated with Chlordan co-treated with Toxaphene co-treated with Hydrocarbons, Chlorinated] inhibits the reaction [Dihydrotestosterone results in increased expression of AR mRNA] (PMID 21295777)
- Hydrocarbons, Chlorinated inhibits the reaction [Metribolone results in increased activity of AR protein] (PMID 18324785)
- [Hydrocarbons, Brominated co-treated with Hydrocarbons, Chlorinated] results in increased expression of BDNF protein (PMID 33333158)
- Acetylcysteine inhibits the reaction [Hydrocarbons, Chlorinated analog results in increased expression of CCND1 protein] (PMID 24355586)
- [Polychlorinated Dibenzodioxins co-treated with Polychlorinated Biphenyls co-treated with Hydrocarbons, Chlorinated co-treated with Dibenzofurans, Polychlorinated] results in increased expression of CYP11B2 mRNA (PMID 16650473)
- [Polycyclic Aromatic Hydrocarbons co-treated with Polychlorinated Biphenyls co-treated with Hydrocarbons, Chlorinated co-treated with Dibenzofurans, Polychlorinated] results in increased expression of CYP11B2 mRNA (PMID 16650473)
- [Polychlorinated Dibenzodioxins co-treated with Polychlorinated Biphenyls co-treated with Hydrocarbons, Chlorinated co-treated with Dibenzofurans, Polychlorinated] results in increased activity of CYP1A protein (PMID 16650473)
- [Polycyclic Aromatic Hydrocarbons co-treated with Polychlorinated Biphenyls co-treated with Hydrocarbons, Chlorinated co-treated with Dibenzofurans, Polychlorinated] results in increased activity of CYP1A protein (PMID 16650473)
- [Polychlorinated Dibenzodioxins co-treated with Polychlorinated Biphenyls co-treated with Hydrocarbons, Chlorinated co-treated with Dibenzofurans, Polychlorinated] results in decreased expression of CYP21A2 mRNA (PMID 16650473)
- [Polycyclic Aromatic Hydrocarbons co-treated with Polychlorinated Biphenyls co-treated with Hydrocarbons, Chlorinated co-treated with Dibenzofurans, Polychlorinated] results in decreased expression of CYP21A2 mRNA (PMID 16650473)
- [Hydrocarbons, Fluorinated co-treated with Hydrocarbons, Brominated co-treated with Hydrocarbons, Chlorinated] results in increased expression of DLG4 protein (PMID 33333158)
- ESR1 protein affects the reaction [[Hydrocarbons, Chlorinated co-treated with perfluorooctanoic acid co-treated with perfluorooctane sulfonic acid co-treated with 2,4,5,2',4',5'-hexachlorobiphenyl co-treated with Hexachlorobenzene] results in increased secretion of IGF1 protein] (PMID 31923581)
- Acetylcysteine inhibits the reaction [Hydrocarbons, Chlorinated analog results in increased expression of GCLC protein] (PMID 24355586)
- GSTM1 gene polymorphism affects the susceptibility to Hydrocarbons, Chlorinated (PMID 26479327, 31569996)
- GSTM1 gene polymorphism results in increased abundance of Hydrocarbons, Chlorinated (PMID 32734539)
- GSTT1 gene polymorphism affects the susceptibility to Hydrocarbons, Chlorinated (PMID 26479327, 31569996)
- GSTT1 gene polymorphism results in increased abundance of Hydrocarbons, Chlorinated (PMID 32734539)
- [Polychlorinated Dibenzodioxins co-treated with Polychlorinated Biphenyls co-treated with Hydrocarbons, Chlorinated co-treated with Dibenzofurans, Polychlorinated] results in decreased expression of HSD3B2 mRNA (PMID 16650473)
- [Polycyclic Aromatic Hydrocarbons co-treated with Polychlorinated Biphenyls co-treated with Hydrocarbons, Chlorinated co-treated with Dibenzofurans, Polychlorinated] results in decreased expression of HSD3B2 mRNA (PMID 16650473)
- 1,3-bis(4-hydroxyphenyl)-4-methyl-5-(4-(2-piperidinylethoxy)phenol)-1H-pyrazole inhibits the reaction [[Hydrocarbons, Chlorinated co-treated with perfluorooctanoic acid co-treated with perfluorooctane sulfonic acid co-treated with 2,4,5,2',4',5'-hexachlorobiphenyl co-treated with Hexachlorobenzene] results in increased expression of IGF1 mRNA] (PMID 31923581)
- 1,3-bis(4-hydroxyphenyl)-4-methyl-5-(4-(2-piperidinylethoxy)phenol)-1H-pyrazole inhibits the reaction [[Hydrocarbons, Chlorinated co-treated with perfluorooctanoic acid co-treated with perfluorooctane sulfonic acid co-treated with 2,4,5,2',4',5'-hexachlorobiphenyl co-treated with Hexachlorobenzene] results in increased secretion of IGF1 protein] (PMID 31923581)
- [Hydrocarbons, Chlorinated co-treated with perfluorooctanoic acid co-treated with perfluorooctane sulfonic acid co-treated with 2,4,5,2',4',5'-hexachlorobiphenyl co-treated with Hexachlorobenzene] results in increased expression of and results in increased secretion of IGF1 protein (PMID 31923581)
- [Hydrocarbons, Chlorinated co-treated with perfluorooctanoic acid co-treated with perfluorooctane sulfonic acid co-treated with 2,4,5,2',4',5'-hexachlorobiphenyl co-treated with Hexachlorobenzene] results in increased expression of IGF1 mRNA (PMID 31923581)
- [Hydrocarbons, Chlorinated co-treated with perfluorooctanoic acid co-treated with perfluorooctane sulfonic acid co-treated with 2,4,5,2',4',5'-hexachlorobiphenyl co-treated with Hexachlorobenzene] affects the expression of IGFBP2 mRNA (PMID 31923581)
- [Hydrocarbons, Chlorinated co-treated with perfluorooctanoic acid co-treated with perfluorooctane sulfonic acid co-treated with 2,4,5,2',4',5'-hexachlorobiphenyl co-treated with Hexachlorobenzene] affects the expression of IGFBP3 mRNA (PMID 31923581)
- [Hydrocarbons, Fluorinated co-treated with Hydrocarbons, Brominated co-treated with Hydrocarbons, Chlorinated] results in increased expression of MKI67 protein (PMID 33333158)
- Acetylcysteine inhibits the reaction [Hydrocarbons, Chlorinated analog results in increased expression of MYC protein] (PMID 24355586)
- [Hydrocarbons, Fluorinated co-treated with Hydrocarbons, Brominated co-treated with Hydrocarbons, Chlorinated] results in increased expression of SYP protein (PMID 33333158)

Effects on cell and tissue processes:
- Acetylcysteine inhibits the reaction [Hydrocarbons, Chlorinated analog results in increased cell population proliferation], in Hep G2 Cells (PMID 24355586)
- CTNNB1 mutant form inhibits the reaction [Hydrocarbons, Chlorinated analog results in increased cell population proliferation], in Hep G2 Cells (PMID 24355586)
- Hydrocarbons, Chlorinated analog results in increased cell population proliferation, in Hep G2 Cells (PMID 24355586)
- [Hydrocarbons, Brominated co-treated with Hydrocarbons, Chlorinated] results in increased cellular metabolic process, in Neural Stem Cells (PMID 33333158)
- Hydrocarbons, Chlorinated results in increased cellular metabolic process, in Neural Stem Cells (PMID 33333158)
- [Hydrocarbons, Fluorinated co-treated with Hydrocarbons, Brominated co-treated with Hydrocarbons, Chlorinated] results in increased cellular metabolic process, in Neural Stem Cells (PMID 33333158)
- [Hydrocarbons, Fluorinated co-treated with Hydrocarbons, Chlorinated] results in increased cellular metabolic process, in Neural Stem Cells (PMID 33333158)
- Hydrocarbons, Chlorinated affects cholesterol metabolic process, in Serum (PMID 17624515)
- Hydrocarbons, Chlorinated affects developmental process involved in reproduction, in Genitalia, Male (PMID 27187981)
- Hydrocarbons, Chlorinated results in decreased glutathione transferase activity, in Blood (PMID 32734539)
- [Hydrocarbons, Chlorinated results in increased negative regulation of transferase activity] which results in decreased glutathione transferase activity, in Blood (PMID 32734539)
- Hydrocarbons, Chlorinated results in increased negative regulation of transferase activity, in Blood (PMID 32734539)
- Hydrocarbons, Chlorinated results in increased neuron projection development, in Neural Stem Cells (PMID 33333158)
- [Hydrocarbons, Fluorinated co-treated with Hydrocarbons, Brominated co-treated with Hydrocarbons, Chlorinated] results in increased neuron projection development, in Neural Stem Cells (PMID 33333158)
- Hydrocarbons, Chlorinated analog results in increased reactive oxygen species metabolic process, in Hep G2 Cells (PMID 24355586)
- [Hydrocarbons, Brominated co-treated with Hydrocarbons, Chlorinated] results in decreased synapse assembly, in Neural Stem Cells (PMID 33333158)
- [Hydrocarbons, Fluorinated co-treated with Hydrocarbons, Chlorinated] results in decreased synapse assembly, in Neural Stem Cells (PMID 33333158)
- Hydrocarbons, Chlorinated affects thyroid hormone metabolic process, in Serum (PMID 17687447)
- Hydrocarbons, Chlorinated affects triglyceride metabolic process, in Serum (PMID 17624515)
